Reactions with no subsystem in an organism that the file does not name (part 1 of 2)
Subsystem of Published model iZM363, a genome-scale metabolic model of an organism that the file does not name. It holds 603 reactions.

1. Alddeg1
   lgt_LSQBKTS_RSQBKT <=> Reduced glutathione + Methylglyoxal  (no Compartment)

2. Alddeg2
   H2O + lgt_LSQBKTS_RSQBKT <=> Reduced glutathione + lac_LSQBKTD_RSQBKT  (no Compartment)

3. cofact13
   Reduced glutathione + H2O <=> Cys_Gly + glu_LSQBKTL_RSQBKT  (no Compartment)

4. cofact37
   Cys_Gly + H2O <=> cys_LSQBKTL_RSQBKT + gly  (no Compartment)

5. met1
   cys_LSQBKTL_RSQBKT + O-Succinyl-L-homoserine => cyst_LSQBKTL_RSQBKT + H+ + succ  (no Compartment)

6. met2
   cyst_LSQBKTL_RSQBKT + H2O => hcys_LSQBKTL_RSQBKT + Ammonium + pyr  (no Compartment)

7. met3
   a_5mthf + hcys_LSQBKTL_RSQBKT => met_LSQBKTL_RSQBKT + thf  (no Compartment)

8. rna3
   ATP C10H12N5O13P3 + met_LSQBKTL_RSQBKT + TRNA(Met) <=> AMP C10H12N5O7P + mettrnamet + Diphosphate  (no Compartment)

9. Protein
   2.144 ala_LSQBKTL_RSQBKT + 0.371 arg_LSQBKTL_RSQBKT + 0.435 asn_LSQBKTL_RSQBKT + 0.435 asp_LSQBKTL_RSQBKT + 44.92 ATP C10H12N5O13P3 + 0.037 cys_LSQBKTL_RSQBKT + 0.308 gln_LSQBKTL_RSQBKT + 0.307 glu_LSQBKTL_RSQBKT + 1.903 gly + 0.146 his_LSQBKTL_RSQBKT + 0.672 ile_LSQBKTL_RSQBKT + 0.672 leu_LSQBKTL_RSQBKT + 0.447 lys_LSQBKTL_RSQBKT + 0.145 met_LSQBKTL_RSQBKT + 0.019 phe_LSQBKTL_RSQBKT + 0.391 pro_LSQBKTL_RSQBKT + 0.383 ser_LSQBKTL_RSQBKT + 0.415 thr_LSQBKTL_RSQBKT + 0.093 trp_LSQBKTL_RSQBKT + 0.122 tyr_LSQBKTL_RSQBKT + 1.057 val_LSQBKTL_RSQBKT => 44.92 ADP C10H12N5O10P2 + 44.92 Phosphate + protein  (no Compartment)

10. Biomass
   0.004 TAG + 82.638 ATP C10H12N5O13P3 + 0.025 carbo + 0.025 cw + 0.027 DNA + 0.028 hopanoids + 0.053 phospholipid + 0.605 protein + 0.195 rna + 0.038 sm => Biomass + 82.638 ADP C10H12N5O10P2  (no Compartment)

11. cofact22
   2 amet + dtbt + sulfur <=> 2 a-5--dad[2] + btn + 2 met_LSQBKTL_RSQBKT  (no Compartment)

12. fa1
   BCCP_monomer + ATP C10H12N5O13P3 + btn <=> AMP C10H12N5O7P + bccpm + Diphosphate  (no Compartment)

13. cofact10
   ATP C10H12N5O13P3 + H2O + met_LSQBKTL_RSQBKT => amet + Phosphate + Diphosphate  (no Compartment)

14. Cofact15
   amet + precorrin_LSQBKT1_RSQBKT <=> S-Adenosyl-L-homocysteine + precorrin_LSQBKT2_RSQBKT  (no Compartment)

15. cofact45
   amet + dmmq8 <=> S-Adenosyl-L-homocysteine + mq8  (no Compartment)

16. resp7
   a_3dmq8 + amet <=> S-Adenosyl-L-homocysteine + q9  (no Compartment)

17. resp12
   a_2op6m14bq + amet <=> S-Adenosyl-L-homocysteine + opmmbq  (no Compartment)

18. met6
   S-Adenosyl-L-homocysteine + H2O <=> adn + hcys_LSQBKTL_RSQBKT  (no Compartment)

19. pur5
   adn + H+ + H2O => ins + Ammonium  (no Compartment)

20. pur6
   adn + Phosphate <=> ade + r1p  (no Compartment)

21. pur4
   Phosphate + xtsn <=> r1p + xan  (no Compartment)

22. salv16
   prpp + xan => Diphosphate + xmp  (no Compartment)

23. pur38
   ATP C10H12N5O13P3 + gln_LSQBKTL_RSQBKT + H2O + xmp => AMP C10H12N5O7P + glu_LSQBKTL_RSQBKT + GMP C10H12N5O8P + 2 H+ + Diphosphate  (no Compartment)

24. arg1
   N2-Acetyl-L-ornithine + glu_LSQBKTL_RSQBKT <=> N-Acetyl-L-glutamate + orn_LSQBKTL_RSQBKT  (no Compartment)

25. arg4
   N-Acetyl-L-glutamate + ATP C10H12N5O13P3 => acglu p + ADP C10H12N5O10P2  (no Compartment)

26. arg2
   acgald + NADP+ + Phosphate <=> acglu p + H+ + NADPH  (no Compartment)

27. Arg24
   H+ + orn_LSQBKTL_RSQBKT => CO2 + ptrc  (no Compartment)

28. Arg22
   S-Adenosylmethioninamine + ptrc => a_5mta + H+ + spmd  (no Compartment)

29. arg18
   a_5mta + H2O => a_5mtr + ade  (no Compartment)

30. arg20
   a_5mtr + ATP C10H12N5O13P3 => a_5mdr1p + ADP C10H12N5O10P2 + H+  (no Compartment)

31. arg19
   a_5mdr1p <=> a_5mdru1p  (no Compartment)

32. arg17
   a_5mdru1p => dkmpp + H2O  (no Compartment)

33. arg16
   dkmpp + 3 H2O => a_2kmb + formate + 6 H+ + Phosphate  (no Compartment)

34. arg21
   a_2kmb + glu_LSQBKTL_RSQBKT => akg + met_LSQBKTL_RSQBKT  (no Compartment)

35. arg3
   N2-Acetyl-L-ornithine + akg <=> acgald + glu_LSQBKTL_RSQBKT  (no Compartment)

36. arg5
   Acetyl-CoA + glu_LSQBKTL_RSQBKT => N-Acetyl-L-glutamate + CoA + H+  (no Compartment)

37. ala5
   asp_LSQBKTL_RSQBKT + ATP C10H12N5O13P3 + gln_LSQBKTL_RSQBKT + H2O <=> AMP C10H12N5O7P + asn_LSQBKTL_RSQBKT + glu_LSQBKTL_RSQBKT + Diphosphate  (no Compartment)

38. Ala2
   asn_LSQBKTL_RSQBKT + H2O => asp_LSQBKTL_RSQBKT + Ammonium  (no Compartment)

39. ala6
   glu_LSQBKTL_RSQBKT + oaa <=> akg + asp_LSQBKTL_RSQBKT  (no Compartment)

40. cyst3
   a_3sala + akg <=> a_3spyr + glu_LSQBKTL_RSQBKT  (no Compartment)

41. glu2
   akg + ala_LSQBKTB_RSQBKT <=> glu_LSQBKTL_RSQBKT + mald  (no Compartment)

42. glu5
   gln_LSQBKTL_RSQBKT + H2O <=> glu_LSQBKTL_RSQBKT + Ammonium  (no Compartment)

43. glu6
   ATP C10H12N5O13P3 + glu_LSQBKTL_RSQBKT + Ammonium => ADP C10H12N5O10P2 + gln_LSQBKTL_RSQBKT + H+ + Phosphate  (no Compartment)

44. glu1
   akg + gln_LSQBKTL_RSQBKT + H+ + NADPH => 2 glu_LSQBKTL_RSQBKT + NADP+  (no Compartment)

45. hist3
   a_3imiop + glu_LSQBKTL_RSQBKT => akg + hisp  (no Compartment)

46. ileu5
   akg + val_LSQBKTL_RSQBKT <=> a_3mob + glu_LSQBKTL_RSQBKT  (no Compartment)

47. leu2
   a_3mob + Acetyl-CoA + H2O => a_3c3hmp + CoA + H+  (no Compartment)

48. leu3
   a_3c3hmp <=> a_3c2hmp  (no Compartment)

49. leu1
   a_3c2hmp + NAD+ => a_3imiop + H+ + NADH  (no Compartment)

50. val6
   a_3imiop + H+ => a_4mop + CO2  (no Compartment)

51. ileu4
   a_4mop + glu_LSQBKTL_RSQBKT => akg + leu_LSQBKTL_RSQBKT  (no Compartment)

52. ileu6
   akg + ile_LSQBKTL_RSQBKT <=> a_3mop + glu_LSQBKTL_RSQBKT  (no Compartment)

53. lys3
   akg + succdioate <=> glu_LSQBKTL_RSQBKT + nsuckm  (no Compartment)

54. phe4
   akg + phe_LSQBKTL_RSQBKT <=> glu_LSQBKTL_RSQBKT + Phenylpyruvate  (no Compartment)

55. phe5
   akg + tyr_LSQBKTL_RSQBKT <=> a_34hpp + glu_LSQBKTL_RSQBKT  (no Compartment)

56. R378
   akg + tyr_LSQBKTL_RSQBKT <=> a_34hpp + glu_LSQBKTL_RSQBKT  (no Compartment)

57. pro4
   ATP C10H12N5O13P3 + glu_LSQBKTL_RSQBKT => ADP C10H12N5O10P2 + L-Glutamate 5-phosphate  (no Compartment)

58. pro3
   L-Glutamate 5-phosphate + H+ + NADPH => L-Glutamate 5-semialdehyde + NADP+ + Phosphate  (no Compartment)

59. pro1
   L-Glutamate 5-semialdehyde <=> H2O + py5c  (no Compartment)

60. pro2
   2 H+ + NADPH + py5c => NADP+ + pro_LSQBKTL_RSQBKT  (no Compartment)

61. R336
   NAD+ + pro_LSQBKTL_RSQBKT <=> NADH + py5c  (no Compartment)

62. R335
   orn_LSQBKTL_RSQBKT <=> Ammonium + pro_LSQBKTL_RSQBKT  (no Compartment)

63. ser2
   a_3phpyr + glu_LSQBKTL_RSQBKT => a_3pser + akg  (no Compartment)

64. ser3
   a_3pser + H2O => Phosphate + ser_LSQBKTL_RSQBKT  (no Compartment)

65. cyst1
   Acetyl-CoA + ser_LSQBKTL_RSQBKT <=> O-Acetyl-L-serine + CoA  (no Compartment)

66. cyst2
   O-Acetyl-L-serine + h2s => ac + cys_LSQBKTL_RSQBKT + H+  (no Compartment)

67. Alcohol2
   Acetaldehyde + H2O + NAD+ <=> ac + NADH  (no Compartment)

68. carbx2
   N-Acetyl-D-glucosamine 6-phosphate + H2O <=> ac + D-Glucosamine 6-phosphate  (no Compartment)

69. env21
   D-Glucosamine 1-phosphate <=> D-Glucosamine 6-phosphate  (no Compartment)

70. cofact28
   a_4ppan + CTP C9H12N3O14P3 + cys_LSQBKTL_RSQBKT => CMP C9H12N3O8P + H+ + Diphosphate + r4phopncys_LSQBKTL_RSQBKT  (no Compartment)

71. cofact54
   a_2p4c2me <=> a_2cmer24cp + CMP C9H12N3O8P  (no Compartment)

72. cofact46
   1-hydroxy-2-methyl-2-(E)-butenyl 4-diphosphate + pds <=> a_2cmer24cp + pdt  (no Compartment)

73. gpl15
   cdp_diacylglyc + Glycerol 3-phosphate <=> L1pglyp + CMP C9H12N3O8P  (no Compartment)

74. gpl14
   L1pglyp + H2O <=> L1pgly + Phosphate  (no Compartment)

75. Phospholipid
   0.054 L1pgly + 0.118 cardiolipin + 0.25 pc + 0.665 peam + 0.141 Phosphate => phospholipid  (no Compartment)

76. gpl7
   2 L1pgly <=> cardiolipin + glyc  (no Compartment)

77. R140
   L1pgly + cdp_diacylglyc <=> cardiolipin + CMP C9H12N3O8P  (no Compartment)

78. gpl16
   cdp_diacylglyc + ser_LSQBKTL_RSQBKT <=> CMP C9H12N3O8P + ppser  (no Compartment)

79. salv15
   ATP C10H12N5O13P3 + CMP C9H12N3O8P <=> ADP C10H12N5O10P2 + CDP C9H12N3O11P2  (no Compartment)

80. denovo6
   CDP C9H12N3O11P2 + Reduced thioredoxin => DCDP C9H12N3O10P2 + H2O + Oxidized thioredoxin  (no Compartment)

81. pyrmdn2
   ATP C10H12N5O13P3 + DCMP C9H12N3O7P <=> ADP C10H12N5O10P2 + DCDP C9H12N3O10P2  (no Compartment)

82. salv21
   ATP C10H12N5O13P3 + DCDP C9H12N3O10P2 <=> ADP C10H12N5O10P2 + DCTP C9H12N3O13P3  (no Compartment)

83. DNA
   4.4 ATP C10H12N5O13P3 + 0.869 DATP C10H12N5O12P3 + 0.75 DCTP C9H12N3O13P3 + 0.75 DGTP C10H12N5O13P3 + 0.869 DTTP C10H13N2O14P3 => 4.4 ADP C10H12N5O10P2 + DNA + 4.4 Phosphate + 3.237 Diphosphate  (no Compartment)

84. denovo1
   DCTP C9H12N3O13P3 + H+ + H2O => DUTP C9H11N2O14P3 + Ammonium  (no Compartment)

85. denovo2
   DUTP C9H11N2O14P3 + H2O => DUMP C9H11N2O8P + H+ + Diphosphate  (no Compartment)

86. denovo5
   DUMP C9H11N2O8P + 5,10-Methylenetetrahydrofolate => dhf + DTMP C10H13N2O8P  (no Compartment)

87. folate3
   dhf + NADP+ <=> Folate + H+ + NADPH  (no Compartment)

88. folate1
   2 NADP+ + thf <=> Folate + 2 H+ + 2 NADPH  (no Compartment)

89. folate4
   dhf + NAD+ => Folate + H+ + NADH  (no Compartment)

90. cofact80
   dhf + H+ + NADPH <=> NADP+ + thf  (no Compartment)

91. Small_molecules
   0.273 FMN + 0.145 CoA + 0.141 FAD + 0.167 NAD+ + 0.149 NADP+ + 1.26 ptrc + 0.765 spmd + 0.249 thf => sm  (no Compartment)

92. folate2
   2 NAD+ + thf => Folate + 2 H+ + 2 NADH  (no Compartment)

93. folate6
   ATP C10H12N5O13P3 + formate + thf <=> a_10fthf + ADP C10H12N5O10P2 + Phosphate  (no Compartment)

94. cofact74
   H2O + 5,10-Methenyltetrahydrofolate <=> a_10fthf  (no Compartment)

95. pur34
   a_10fthf + 5-Amino-1-(5-Phospho-D-ribosyl)imidazole-4-carboxamide <=> phoforcboxm + thf  (no Compartment)

96. pur27
   H2O + IMP C10H11N4O8P <=> phoforcboxm  (no Compartment)

97. R166
   phoforcboxm <=> IMP C10H11N4O8P  (no Compartment)

98. pur33
   H2O + IMP C10H11N4O8P + NAD+ => H+ + NADH + xmp  (no Compartment)

99. salv8
   H2O + xmp => Phosphate + xtsn  (no Compartment)

100. R202
   ATP C10H12N5O13P3 + Ammonium + xmp => AMP C10H12N5O7P + GMP C10H12N5O8P + Diphosphate  (no Compartment)

101. ncltd1
   ATP C10H12N5O13P3 + GMP C10H12N5O8P <=> ADP C10H12N5O10P2 + GDP C10H12N5O11P2  (no Compartment)

102. salv9
   GMP C10H12N5O8P + Diphosphate <=> gua + prpp  (no Compartment)

103. salv6
   gua + H+ + H2O => Ammonium + xan  (no Compartment)

104. hist8
   ATP C10H12N5O13P3 + prpp => PR_ATP + Diphosphate  (no Compartment)

105. hist6
   PR_ATP + H2O => PR_amp + H+ + Diphosphate  (no Compartment)

106. hist5
   PR_amp + H2O => prfp  (no Compartment)

107. hist9
   prfp => prlp  (no Compartment)

108. R351
   gln_LSQBKTL_RSQBKT + prlp => a_1eryimi + 5-Amino-1-(5-Phospho-D-ribosyl)imidazole-4-carboxamide + glu_LSQBKTL_RSQBKT  (no Compartment)

109. hist7
   a_1eryimi => a_3imiop + H2O  (no Compartment)

110. pur28
   a_5pimi <=> 5-Amino-1-(5-Phospho-D-ribosyl)imidazole-4-carboxamide + fum  (no Compartment)

111. arg7
   N(omega)-(L-Arginino)succinate <=> arg_LSQBKTL_RSQBKT + fum  (no Compartment)

112. arg11
   arg_LSQBKTL_RSQBKT + Succinyl-CoA => CoA + H+ + succarg_LSQBKTL_RSQBKT  (no Compartment)

113. arg14
   arg_LSQBKTL_RSQBKT + H2O <=> orn_LSQBKTL_RSQBKT + Urea CH4N2O  (no Compartment)

114. arg25
   cbp + orn_LSQBKTL_RSQBKT <=> citr_LSQBKTL_RSQBKT + H+ + Phosphate  (no Compartment)

115. arg8
   asp_LSQBKTL_RSQBKT + ATP C10H12N5O13P3 + citr_LSQBKTL_RSQBKT => AMP C10H12N5O7P + N(omega)-(L-Arginino)succinate + H+ + Diphosphate  (no Compartment)

116. tca10
   mal <=> fum + H2O  (no Compartment)

117. pur29
   adenylo_succ <=> AMP C10H12N5O7P + fum  (no Compartment)

118. resp3
   q8 + succ <=> fum + q8h2  (no Compartment)

119. secmet2
   canavaninosucc <=> canavanine + fum  (no Compartment)

120. Succ1
   mk + succ <=> fum + mkh2  (no Compartment)

121. resp2
   2 fctchc + q8h2 <=> 2 foctchc + q8  (no Compartment)

122. resp4
   H+ + NADH + q8 => NAD+ + q8h2  (no Compartment)

123. resp18
   O2 + 2 q8h2 <=> 2 H2O + 2 q8  (no Compartment)

124. rna8
   ATP C10H12N5O13P3 + glu_LSQBKTL_RSQBKT + trnaGlu => AMP C10H12N5O7P + glutrnaglu + Diphosphate  (no Compartment)

125. env11
   glu_LSQBKTL_RSQBKT <=> glu_LSQBKTD_RSQBKT  (no Compartment)

126. Cell_Wall
   0.956 a-26dap[M] + 0.956 ala_LSQBKTD_RSQBKT + 0.956 ala_LSQBKTL_RSQBKT + 3.824 ATP C10H12N5O13P3 + 0.956 glu_LSQBKTD_RSQBKT + 0.956 UDP-N-acetyl-D-glucosamine + 0.956 uamr => 3.824 ADP C10H12N5O10P2 + cw + 3.824 Phosphate + 0.956 UDP C9H11N2O12P2 + 0.956 UMP C9H11N2O9P  (no Compartment)

127. denovo7
   Reduced thioredoxin + UDP C9H11N2O12P2 => DUDP C9H11N2O11P2 + H2O + Oxidized thioredoxin  (no Compartment)

128. ncltd2
   ATP C10H12N5O13P3 + DUMP C9H11N2O8P <=> ADP C10H12N5O10P2 + DUDP C9H11N2O11P2  (no Compartment)

129. cofact11
   H+ + NADPH + Oxidized thioredoxin => NADP+ + Reduced thioredoxin  (no Compartment)

130. pur7
   ATP C10H12N5O13P3 + Reduced thioredoxin => DATP C10H12N5O12P3 + H2O + Oxidized thioredoxin  (no Compartment)

131. glyc19
   DATP C10H12N5O12P3 + pyr <=> DADP C10H12N5O9P2 + pep  (no Compartment)

132. R189
   ATP C10H12N5O13P3 + DAMP C10H12N5O6P <=> ADP C10H12N5O10P2 + DADP C10H12N5O9P2  (no Compartment)

133. chor2
   pep + skm3p <=> a_5eskm3p + Phosphate  (no Compartment)

134. chor7
   a_5eskm3p => chor + Phosphate  (no Compartment)

135. phe2
   chor => pphn  (no Compartment)

136. phe1
   H+ + pphn => CO2 + H2O + Phenylpyruvate  (no Compartment)

137. tyr6
   NAD+ + pphn => a_34hpp + CO2 + NADH  (no Compartment)

138. tryp2
   chor + gln_LSQBKTL_RSQBKT => anth + glu_LSQBKTL_RSQBKT + H+ + pyr  (no Compartment)

139. tryp6
   anth + prpp => N5panth + Diphosphate  (no Compartment)

140. tryp5
   N5panth => a_11cd5p  (no Compartment)

141. tryp1
   a_11cd5p + H+ => a_3ig3p + CO2 + H2O  (no Compartment)

142. tryp4
   a_3ig3p => g3p + Indole  (no Compartment)

143. glyc1
   g3p + NAD+ + Phosphate <=> a_13dpg + H+ + NADH  (no Compartment)

144. glyc4
   a_3pg + ATP C10H12N5O13P3 <=> a_13dpg + ADP C10H12N5O10P2  (no Compartment)

145. glyc3
   g3p <=> dhap  (no Compartment)

146. cofact57
   dhap + iasp => H+ + 2 H2O + Phosphate + pyr23dcboyl  (no Compartment)

147. cofact58
   2 H+ + prpp + pyr23dcboyl => CO2 + Nicotinate D-ribonucleotide + Diphosphate  (no Compartment)

148. cofact59
   ATP C10H12N5O13P3 + H+ + Nicotinate D-ribonucleotide => deamido_nad + Diphosphate  (no Compartment)

149. cofact56
   ATP C10H12N5O13P3 + deamido_nad + Ammonium => AMP C10H12N5O7P + H+ + NAD+ + Diphosphate  (no Compartment)

150. pur19
   Nicotinate D-ribonucleoside + Phosphate <=> H2O + Nicotinate D-ribonucleotide  (no Compartment)

151. gpl2
   Glycerol 3-phosphate + NAD+ <=> dhap + H+ + NADH  (no Compartment)

152. gpl3
   Glycerol 3-phosphate + NADP+ <=> dhap + H+ + NADPH  (no Compartment)

153. glyc2
   dhap + e4p <=> sedbispi  (no Compartment)

154. glyc6
   fdp <=> dhap + g3p  (no Compartment)

155. ncltd13
   g3p + pyr <=> CO2 + 1-deoxy-D-xylulose 5-phosphate  (no Compartment)

156. cofact49
   a_2cmery4pi + NADP+ <=> 1-deoxy-D-xylulose 5-phosphate + NADPH  (no Compartment)

157. cofact96
   ThiSCOSh + 1-deoxy-D-xylulose 5-phosphate + tyr_LSQBKTL_RSQBKT <=> C1tyr + ThiS_protein + a_4mpetz  (no Compartment)

158. cofact90
   a_2mahmp + a_4mpetz + H+ => Diphosphate + Thiamin monophosphate  (no Compartment)

159. cofact93
   ATP C10H12N5O13P3 + Thiamin monophosphate <=> ADP C10H12N5O10P2 + Thiamine diphosphate  (no Compartment)

160. tca3
   a_2thippi + enzn6ly <=> aclipoly + Thiamine diphosphate  (no Compartment)

161. carbx3
   Acetyl-CoA + enz6dly <=> aclipoly + CoA  (no Compartment)

162. tca2
   enzn6ly + pyr <=> aclipoly + CO2  (no Compartment)

163. glyc10
   pyr + Thiamine diphosphate => a_2thippi + CO2  (no Compartment)

164. R289
   a_2obut + a_2thippi => a_2ahbut + tpp  (no Compartment)

165. ileu1
   a_2ahbut + H+ + NADPH => a_23dhmp + NADP+  (no Compartment)

166. ileu3
   a_23dhmp => a_3mop + H2O  (no Compartment)

167. R292
   a_2thippi + pyr => alac + tpp  (no Compartment)

168. val1
   alac + H+ + NADPH => a_23dhmb + NADP+  (no Compartment)

169. val3
   a_23dhmb => a_3mob + H2O  (no Compartment)

170. cofact64
   a_3mob + H2O + 5,10-Methylenetetrahydrofolate => a_2dhp + thf  (no Compartment)

171. cofact68
   a_2dhp + H+ + NADPH => NADP+ + pant_LSQBKTR_RSQBKT  (no Compartment)

172. cofact65
   ala_LSQBKTB_RSQBKT + ATP C10H12N5O13P3 + pant_LSQBKTR_RSQBKT => AMP C10H12N5O7P + H+ + pnto_LSQBKTR_RSQBKT + Diphosphate  (no Compartment)

173. cofact26
   ATP C10H12N5O13P3 + pnto_LSQBKTR_RSQBKT => a_4ppan + ADP C10H12N5O10P2 + H+  (no Compartment)

174. R455
   ATP C10H12N5O13P3 + pnto_LSQBKTR_RSQBKT => a_4ppan + ADP C10H12N5O10P2  (no Compartment)

175. folate7
   ser_LSQBKTL_RSQBKT + thf => gly + H2O + 5,10-Methylenetetrahydrofolate  (no Compartment)

176. gly2
   thr_LSQBKTL_RSQBKT <=> Acetaldehyde + gly  (no Compartment)

177. Alcohol4
   etoh + NAD+ <=> Acetaldehyde + H+ + NADH  (no Compartment)

178. cofact39
   ATP C10H12N5O13P3 + Gamma-L-Glutamyl-L-cysteine + gly => ADP C10H12N5O10P2 + Reduced glutathione + H+ + Phosphate  (no Compartment)

179. pur35
   ATP C10H12N5O13P3 + gly + pram <=> ADP C10H12N5O10P2 + gar + H+ + Phosphate  (no Compartment)

180. thf13
   a_10fthf + gar <=> fgam + H+ + thf  (no Compartment)

181. pur37
   ATP C10H12N5O13P3 + fgam + gln_LSQBKTL_RSQBKT + H2O => ADP C10H12N5O10P2 + 2-(Formamido)-N1-(5-phospho-D-ribosyl)acetamidine + glu_LSQBKTL_RSQBKT + H+ + Phosphate  (no Compartment)

182. pur31
   ATP C10H12N5O13P3 + 2-(Formamido)-N1-(5-phospho-D-ribosyl)acetamidine => ADP C10H12N5O10P2 + air + 2 H+ + Phosphate  (no Compartment)

183. cofact95
   air <=> a_4ampm  (no Compartment)

184. cofact94
   a_4ampm + ATP C10H12N5O13P3 => a_2mahmp + ADP C10H12N5O10P2  (no Compartment)

185. pur22
   air + ATP C10H12N5O13P3 + hco3 => N5camimirn + ADP C10H12N5O10P2 + H+ + Phosphate  (no Compartment)

186. pur24
   N5camimirn <=> a_4carn  (no Compartment)

187. pur30
   a_4carn + asp_LSQBKTL_RSQBKT + ATP C10H12N5O13P3 <=> a_5pimi + ADP C10H12N5O10P2 + H+ + Phosphate  (no Compartment)

188. R415
   air => a_4ahmmp  (no Compartment)

189. cofact91
   a_4ahmmp + ATP C10H12N5O13P3 => a_4ampm + ADP C10H12N5O10P2 + H+  (no Compartment)

190. cofact38
   ATP C10H12N5O13P3 + cys_LSQBKTL_RSQBKT + glu_LSQBKTL_RSQBKT => ADP C10H12N5O10P2 + Gamma-L-Glutamyl-L-cysteine + H+ + Phosphate  (no Compartment)

191. cofact82
   ATP C10H12N5O13P3 + dhpt + glu_LSQBKTL_RSQBKT => ADP C10H12N5O10P2 + dhf + Phosphate  (no Compartment)

192. cofact81
   dhf + H+ + NADH => NAD+ + thf  (no Compartment)

193. ncltd12
   glu_LSQBKTL_RSQBKT + ohpb <=> akg + O-Phospho-4-hydroxy-L-threonine  (no Compartment)

194. tca6
   NADP+ + oxalosucc <=> akg + CO2 + NADPH  (no Compartment)

195. tca8
   CO2 + NADH + Succinyl-CoA <=> akg + CoA + NAD+  (no Compartment)

196. tca11
   icit + NADP+ <=> akg + CO2 + NADPH  (no Compartment)

197. glu7
   akg + H+ + NADPH + Ammonium <=> glu_LSQBKTL_RSQBKT + H2O + NADP+  (no Compartment)

198. R392
   cyaala + glu_LSQBKTL_RSQBKT => glucyala  (no Compartment)

199. R393
   aprcn + glu_LSQBKTL_RSQBKT => gluaprcn  (no Compartment)

200. R282
   akg + cys_LSQBKTL_RSQBKT <=> glu_LSQBKTL_RSQBKT + mpyr  (no Compartment)

201. R281
   akg + cysteate <=> a_3sopyr + glu_LSQBKTL_RSQBKT  (no Compartment)

202. R321
   Acetyl-CoA + akg => CoA + hct  (no Compartment)

203. R283
   a_3sala + akg => a_3spyr + glu_LSQBKTL_RSQBKT  (no Compartment)

204. R340
   akg + L erythro 4 Hydroxyglutamate C5H8NO5 => glu_LSQBKTL_RSQBKT + hydroxyakg  (no Compartment)

205. R082
   glx + pyr <=> hydroxyakg  (no Compartment)

206. ncltd9
   NAD+ + O-Phospho-4-hydroxy-L-threonine <=> a_2a3o4pbuty + NADH  (no Compartment)

207. R437
   O-Phospho-4-hydroxy-L-threonine => a_4hlt + Phosphate  (no Compartment)

208. R491
   gar + 5,10-Methenyltetrahydrofolate => fgam + thf  (no Compartment)

209. R157
   ATP C10H12N5O13P3 + gly + pram <=> ADP C10H12N5O10P2 + gar + Phosphate  (no Compartment)

210. R253
   gly + Succinyl-CoA => alav + CO2 + CoA  (no Compartment)

211. R263
   athr <=> etoh + gly  (no Compartment)

212. aro10
   ethylp + H2O <=> etoh + Phosphate  (no Compartment)

213. gpl1
   etoh + Glycerol 3-phosphate <=> g3pe + H2O  (no Compartment)

214. folate9
   H+ + 5,10-Methylenetetrahydrofolate + NADPH => a_5mthf + NADP+  (no Compartment)

215. folate10
   5,10-Methylenetetrahydrofolate + NADP+ <=> H+ + 5,10-Methenyltetrahydrofolate + NADPH  (no Compartment)

216. folate11
   N5_formyl_ThF + ATP C10H12N5O13P3 <=> ADP C10H12N5O10P2 + 5,10-Methenyltetrahydrofolate + Phosphate  (no Compartment)

217. R305
   alac <=> a_3mob  (no Compartment)

218. R307
   a_3mob + NADPH <=> a_23dhmb + NADP+  (no Compartment)

219. R298
   a_3mob + Acetyl-CoA => a_3c3hmp + CoA  (no Compartment)

220. val8
   H2O + ippm <=> a_3c3hmp  (no Compartment)

221. R296
   a_3c3hmp + NAD+ => a_4mop + NADH  (no Compartment)

222. but1
   alac => acin + CO2  (no Compartment)

223. R421
   Thiamine diphosphate => Phosphate + Thiamin monophosphate  (no Compartment)

224. ncltd7
   a_1am2p3p + 1-deoxy-D-xylulose 5-phosphate <=> 2 H2O + Pyridoxine 5'-phosphate + Phosphate  (no Compartment)

225. ncltd6
   O2 + Pyridoxine 5'-phosphate <=> h2o2 + Pyridoxal 5'-phosphate  (no Compartment)

226. ppp3
   g3p + s7p <=> r5p + xu5p_LSQBKTD_RSQBKT  (no Compartment)

227. ncltd3
   ATP C10H12N5O13P3 + r5p <=> AMP C10H12N5O7P + H+ + prpp  (no Compartment)

228. denovo13
   orot + prpp <=> Orotidine 5'-phosphate + Diphosphate  (no Compartment)

229. denovo11
   H+ + Orotidine 5'-phosphate => CO2 + UMP C9H11N2O9P  (no Compartment)

230. pyrmdn5
   ATP C10H12N5O13P3 + UMP C9H11N2O9P <=> ADP C10H12N5O10P2 + UDP C9H11N2O12P2  (no Compartment)

231. salv17
   ATP C10H12N5O13P3 + UDP C9H11N2O12P2 <=> ADP C10H12N5O10P2 + UTP C9H11N2O15P3  (no Compartment)

232. RNA
   1.906 ATP C10H12N5O13P3 + 0.734 CTP C9H12N3O14P3 + 0.926 GTP C10H12N5O14P3 + 0.774 UTP C9H11N2O15P3 => 1.24 ADP C10H12N5O10P2 + 1.24 Phosphate + 3.1 Diphosphate + rna  (no Compartment)

233. carb3
   Diphosphate + udpg <=> g1p + H+ + UTP C9H11N2O15P3  (no Compartment)

234. carb7
   ATP C10H12N5O13P3 + g1p + H+ => ADPglucose C16H23N5O15P2 + Diphosphate  (no Compartment)

235. carb8
   ADPglucose C16H23N5O15P2 => ADP C10H12N5O10P2 + Glycogen C6H10O5  (no Compartment)

236. carb10
   g1p <=> g6p  (no Compartment)

237. glyc12
   g6p <=> f6p  (no Compartment)

238. env7
   D-Mannose 6-phosphate <=> f6p  (no Compartment)

239. env20
   f6p + gln_LSQBKTL_RSQBKT => D-Glucosamine 6-phosphate + glu_LSQBKTL_RSQBKT  (no Compartment)

240. ppp4
   f6p + g3p <=> e4p + xu5p_LSQBKTD_RSQBKT  (no Compartment)

241. chor3
   e4p + H2O + pep => a_2DDA7P + Phosphate  (no Compartment)

242. chor6
   a_2DDA7P => a_3dhq + Phosphate  (no Compartment)

243. chor5
   a_3dhq <=> a_3dhsk + H2O  (no Compartment)

244. chor1
   NADP+ + skm <=> a_3dhsk + H+ + NADPH  (no Compartment)

245. R363
   NADP+ + skm <=> a_3dhsk + NADPH  (no Compartment)

246. ncltd11
   e4p + H2O + NAD+ <=> a_4per + NADH  (no Compartment)

247. ppp9
   g3p + s7p <=> e4p + f6p  (no Compartment)

248. R003
   bg6p <=> f6p  (no Compartment)

249. carb2
   ru5p_LSQBKTD_RSQBKT <=> xu5p_LSQBKTD_RSQBKT  (no Compartment)

250. pengluc3
   ATP C10H12N5O13P3 + xylu_LSQBKTD_RSQBKT <=> ADP C10H12N5O10P2 + xu5p_LSQBKTD_RSQBKT  (no Compartment)

251. pengluc4
   ru5p_LSQBKTL_RSQBKT <=> xu5p_LSQBKTD_RSQBKT  (no Compartment)

252. ed2
   g6p + NADP+ <=> gl6p + H+ + NADPH  (no Compartment)

253. ed3
   gl6p + H2O => pgl  (no Compartment)

254. ed1
   pgl => dgp + H2O  (no Compartment)

255. ppp5
   dgp => g3p + pyr  (no Compartment)

256. Ala3
   ala_LSQBKTD_RSQBKT + H2O <=> Ammonium + pyr  (no Compartment)

257. ileu2
   a_2obut + H+ + pyr => a_2ahbut + CO2  (no Compartment)

258. lys6
   aspald + pyr => a_23dhpcl + H+ + 2 H2O  (no Compartment)

259. lys1
   a_23dhpcl + H+ + NADPH => a_2345thdpcl + NADP+  (no Compartment)

260. lys2
   a_2345thdpcl + H2O + Succinyl-CoA => CoA + nsuckm  (no Compartment)

261. R324
   a_23dhpcl + NADH => a_2345thdpcl + NAD+  (no Compartment)

262. val2
   H+ + 2 pyr => alac + CO2  (no Compartment)

263. aro7
   a_4h2ktp <=> pyr + succald  (no Compartment)

264. carbx4
   Acetyl-CoA + formate <=> CoA + pyr  (no Compartment)

265. carbx5
   lac_LSQBKTD_RSQBKT + NAD+ <=> H+ + NADH + pyr  (no Compartment)

266. glyc8
   mal + NAD+ <=> CO2 + H+ + NADH + pyr  (no Compartment)

267. glyc15
   GTP C10H12N5O14P3 + pyr <=> GDP C10H12N5O11P2 + pep  (no Compartment)

268. glyc23
   a_2pg <=> H2O + pep  (no Compartment)

269. carb1
   D-Arabinose 5-phosphate + H2O + pep => 3-Deoxy-D-manno-octulosonate 8-phosphate + Phosphate  (no Compartment)

270. env9
   pep + UDP-N-acetyl-D-glucosamine => Phosphate + UDP-N-acetyl-3-O-(1-carboxyvinyl)-D-glucosamine  (no Compartment)

271. env15
   H+ + NADPH + UDP-N-acetyl-3-O-(1-carboxyvinyl)-D-glucosamine => NADP+ + uamr  (no Compartment)

272. env13
   ala_LSQBKTL_RSQBKT + ATP C10H12N5O13P3 + uamr => ADP C10H12N5O10P2 + H+ + Phosphate + uama  (no Compartment)

273. env14
   ATP C10H12N5O13P3 + glu_LSQBKTD_RSQBKT + uama => ADP C10H12N5O10P2 + H+ + Phosphate + UDP-N-acetylmuramoyl-L-alanyl-D-glutamate  (no Compartment)

274. env17
   a-26dap[M] + ATP C10H12N5O13P3 + UDP-N-acetylmuramoyl-L-alanyl-D-glutamate => ADP C10H12N5O10P2 + H+ + Phosphate + ugmh  (no Compartment)

275. env12
   alaala + ATP C10H12N5O13P3 + ugmh <=> ADP C10H12N5O10P2 + Phosphate + uamp  (no Compartment)

276. env10
   uamp + Undecaprenyl phosphate => napdc + UMP C9H11N2O9P  (no Compartment)

277. env16
   napdc + UDP-N-acetyl-D-glucosamine => H+ + UDP C9H11N2O12P2 + udpnappu  (no Compartment)

278. salv25
   H2O + UMP C9H11N2O9P => Phosphate + uri  (no Compartment)

279. altcarb7
   CO2 + H2O + pep => H+ + oaa + Phosphate  (no Compartment)

280. Ala1
   h2o2 + Ammonium + oaa => asp_LSQBKTL_RSQBKT + H2O + O2  (no Compartment)

281. thr6
   asp_LSQBKTL_RSQBKT + ATP C10H12N5O13P3 <=> a_4pasp + ADP C10H12N5O10P2  (no Compartment)

282. thr7
   aspald + NADP+ + Phosphate <=> a_4pasp + H+ + NADPH  (no Compartment)

283. cofact55
   asp_LSQBKTL_RSQBKT + O2 <=> h2o2 + iasp  (no Compartment)

284. denovo9
   asp_LSQBKTL_RSQBKT + cbp => carbasp + H+ + Phosphate  (no Compartment)

285. denovo10
   dhor_LSQBKTS_RSQBKT + H2O <=> carbasp  (no Compartment)

286. pur36
   asp_LSQBKTL_RSQBKT + GTP C10H12N5O14P3 + IMP C10H11N4O8P => adenylo_succ + GDP C10H12N5O11P2 + 2 H+ + Phosphate  (no Compartment)

287. R242
   asp_LSQBKTL_RSQBKT => ala_LSQBKTL_RSQBKT + CO2  (no Compartment)

288. Ala4
   ala_LSQBKTL_RSQBKT <=> ala_LSQBKTD_RSQBKT  (no Compartment)

289. env3
   2 ala_LSQBKTD_RSQBKT + ATP C10H12N5O13P3 <=> ADP C10H12N5O10P2 + alaala + H+ + Phosphate  (no Compartment)